Text mining of the figure suggests these Homo sapiens genes: CD80, CD86, GC, ICOS, CD28, BCR, CD40, PC, CD4

Caption: CTLA-4 and PD-1/PD-L1 in cellular (A) and humoral (B) tumor immunity. (A) In the CD8+ T cell-based pathway, when tumor antigens are released into the tumor microenvironment from dying tumor cells, DCs take up the protein antigens and decomposes them to peptide antigens. In regional lymph nodes, the peptide antigens are cross-presented via MHC class I on the cell surface and recognized by the TCR of CD8+ T cells. In addition, the co-stimulatory binding of CD80/86 of DCs with CD28 of T cells is required for naïve CD8+ T cells to differentiate into cytotoxic CD8+ T cells. Activated CD8+ T cells express the co-inhibitory molecule CTLA-4 to prevent excess activation of CD8+ T cells. CD8+ T cells move to a peripheral tumor site and recognize tumor peptide antigens presented via MHC class I and exert antitumor activity. However, PD-I on CD8+ T cells binds PD-L1 on tumor cells and suppresses the activity of CD8+ T cells. Treg cells locally suppress the activity of CD8+ T cells and CD4+ helper cells. (B) The germinal center (GC) plays an important role in the proliferation and differentiation of B cells. Tfh cells physically bind to GC B cells by co-stimulatory/co-inhibitory pairs such as CD28–CD80/86, CD40L–CD40, ICOS–ICOSL, PD-1, and PD-L1. BCR expressed on B cells detects the protein antigens, and take them into the cells. Peptide antigens processed in B cells are then presented via MHC class II and recognized by Tfh cells. Interaction between Tfh and B cells promotes the differentiation of GC B cells into plasma cells and memory B cells. Tfr cells suppress Tfh and B cells. LN, lymph node; Treg, regulatory T; TCR, T cell receptor; irAEs, immune-related adverse events; GC, germinal center; Tfh, T follicular helper; Tfr, T follicular regulatory; PC, plasma cell; BCR, B cell receptor.
Paper: Oral Immune-Related Adverse Events Caused by Immune Checkpoint Inhibitors: Salivary Gland Dysfunction and Mucosal Diseases. Yoshiaki Yura, et al. Cancers (Basel). 2022 Feb;14(3):792. PMC8834130, F1
Pathway figure: Oral Immune-Related Adverse Events Caused by Immune Checkpoint Inhibitors: Salivary Gland Dysfunction and Mucosal Diseases
